Hoxb8 (MGI:MGI:96189)
Organism: Mus musculus
Type: Gene Ontology causal activity model

Annotated activities:
- Hoxb8 acts causally upstream of or within adult locomotory behavior [mutant phenotype: PMID 10559485]
- Hoxb8 acts causally upstream of or within sensory perception of pain [mutant phenotype: PMID 18430798]
- Hoxb8 acts causally upstream of or within grooming behavior [mutant phenotype: PMID 11779477]
- Hoxb8 acts causally upstream of or within dorsal spinal cord development (results in development of spinal cord) [mutant phenotype: PMID 18430798]
- Hoxb8 acts causally upstream of or within dorsal spinal cord development (results in development of dorsal root ganglion) [mutant phenotype: PMID 10559485]
- Hoxb8 acts causally upstream of or within anterior/posterior pattern specification (occurs in thoracic vertebra) [mutant phenotype: PMID 11311170]
- Hoxb8 acts causally upstream of or within anterior/posterior pattern specification (occurs in vertebral column) [genetic interaction: PMID 10885747]
- Hoxb8 acts causally upstream of or within skeletal system morphogenesis [mutant phenotype: PMID 11311170]
- Hoxb8 acts causally upstream of or within anterior/posterior pattern specification (occurs in axial skeleton thoracic region) [mutant phenotype: PMID 10559485]
- Hoxb8 acts causally upstream of or within embryonic skeletal system morphogenesis [genetic interaction: PMID 10885747]
- Hoxb8 acts causally upstream of or within anterior/posterior pattern specification [mutant phenotype: PMID 14623233]